# 17beta-estradiol 17-dehydrogenase
EC 1.1.1.62
Class: Oxidoreductases > Acting on the CH-OH group of donors > With NAD+ or NADP+ as acceptor
Systematic name: 17beta-estradiol:NAD(P)+ 17-oxidoreductase
Also called: 20alpha-hydroxysteroid dehydrogenase; 17beta,20alpha-hydroxysteroid dehydrogenase; 17beta-estradiol dehydrogenase; estradiol dehydrogenase; estrogen 17-oxidoreductase; 17beta-HSD; HSD17B7

Reaction:
  17beta-estradiol + NAD(P)+ = estrone + NAD(P)H + H+

Reactions in KEGG:
  Estradiol-17beta + NAD+ <=> Estrone + NADH + H+ (R02352)
  Estradiol-17beta + NADP+ <=> Estrone + NADPH + H+ (R02353)
  Estriol + NAD+ <=> 16alpha-Hydroxyestrone + NADH + H+ (R04681)
  Estriol + NADP+ <=> 16alpha-Hydroxyestrone + NADPH + H+ (R04682)
  11beta,17beta-Dihydroxy-4-androsten-3-one + NAD+ <=> 11beta-Hydroxyandrost-4-ene-3,17-dione + NADH + H+ (R08945)
  11beta,17beta-Dihydroxy-4-androsten-3-one + NADP+ <=> 11beta-Hydroxyandrost-4-ene-3,17-dione + NADPH + H+ (R08980)

Substrates:
  17beta-estradiol; NAD+; NADP+

Products:
  estrone; NADH; NADPH; H+

Pathways:
  Steroid hormone biosynthesis (map00140)
  Metabolic pathways (map01100)

Comment:
  The enzyme oxidizes or reduces the hydroxy/keto group on C17 of estrogens and androgens in mammals and regulates the biological potency of these steroids. The mammalian enzyme is bifunctional and also catalyses EC 1.1.1.270, 3beta-hydroxysteroid 3-dehydrogenase [3]. The enzyme also acts on (S)-20-hydroxypregn-4-en-3-one and related compounds, oxidizing the (S)-20-group, but unlike EC 1.1.1.149, 20alpha-hydroxysteroid dehydrogenase, it is Si-specific with respect to NAD(P)+.

Orthologs:
  17beta-estradiol 17-dehydrogenase / all-trans-retinol dehydrogenase (NAD+) / 3alpha(17beta)-hydroxysteroid dehydrogenase (NAD+) (HSD17B6, K13369): human HSD17B6
  17beta-estradiol 17-dehydrogenase / 3beta-hydroxysteroid 3-dehydrogenase (HSD17B7, K13373): human HSD17B7
  17beta-estradiol 17-dehydrogenase / 3beta-hydroxysteroid 3-dehydrogenase (DHRS11, K22970): human DHRS11
  17beta-estradiol 17-dehydrogenase / 3alpha(17beta)-hydroxysteroid dehydrogenase (NAD+) / 3-oxoacyl-[acyl-carrier protein] reductase alpha subunit (HSD17B8, K13370): human HSD17B8
  17beta-estradiol 17-dehydrogenase / 3alpha(17beta)-hydroxysteroid dehydrogenase (NAD+) (HSD17B2, K13368): human HSD17B2
  17beta-estradiol 17-dehydrogenase / very-long-chain 3-oxoacyl-CoA reductase (HSD17B12, KAR, K10251): human HSD17B12; budding yeast IFA38; Arabidopsis KCR2, KCR1
  17beta-estradiol 17-dehydrogenase (HSD17B1, K00044): human HSD17B1

History:
  EC 1.1.1.62 created 1965, modified 1983, modified 1986, modified 2012

References:
  Kautsky MP and Hagerman DD. 17 Beta-estradiol dehydrogenase of ovine ovaries. J Biol Chem 245:1978-84 (1970) PMID:4314937
  LANGER LJ et al. Human placental estradiol-17 beta dehydrogenase. II. Kinetics and substrate specificities. J Biol Chem 234:2609-14 (1959) PMID:14413943
  Marijanovic Z et al. Closing the gap: identification of human 3-ketosteroid reductase, the last unknown enzyme of mammalian cholesterol biosynthesis. Mol Endocrinol 17:1715-25 (2003) PMID:12829805
